A mathematical model

Component ATbl
  values: ATbl = 0 nanomole, k2T = 0.17 nmol hr
  d(ATbl)/dtime = Qb * (CTbf - CTblf) + Qp * (CTpf - CTbl) + Ql * (CTlf - CTbl) + Qt * (1 - ts) * (CTtv - CTblf) + k2T
Component ADbl
  values: ADbl = 0 nanomole
  d(ADbl)/dtime = Qbt * (CDbf - CDblf) + Qp * (CDpf - CDblf) + Ql * (CDlf - CDbl)
Component CT_A
  values: CT_A = 0 nM, kTA_on = 0.18 second order rate constant, kTA_off = 8131 first order rate constant
  d(CT_A)/dtime = kTA_on * CTblf * CAf - kTA_off * CT_A
Component CD_A
  values: CD_A = 0 nM, kDA_on = 0.15 second order rate constant, kDA_off = 5407 first order rate constant
  d(CD_A)/dtime = kDA_on * CDblf * CAf - kDA_off * CD_A
Component CTblf
  CTblf = CTbl - CT_A
Component CDblf
  CDblf = CDbl - CD_A
Component CAf
  CAf = CA - (CT_A + CD_A)
Component ATl
  values: ATl = 0 nanomole
  d(ATl)/dtime = Ql * (CTbl - CTlf) - (Vmax1 * CTlf / (km5alpha + CTlf) + k1T * ATl / PTl)
Component ADl
  values: ADl = 0 nanomole
  d(ADl)/dtime = Ql * (CDbl - CDlf) - (Vmax1 * CTlf / (km5alpha + CTlf) + k1D * ADl / PDl)
Component CTlf
  CTlf = CTl / PTl
Component CDlf
  CDlf = CDl / PDl
Component ATif
  values: ATif = 0 nanomole
  d(ATif)/dtime = Qt * (1 - ts) * (CTblf - CTif / PTif) + mu * (CTst / PTst - CTif) + k1T * CLH
Component ATst
  values: ATst = 0 nanomole
  d(ATst)/dtime = mu * (CTif - CTst / PTst)
Component CTtv
  CTtv = CTif / PTif
Component ATp
  values: ATp = 0 nanomole
  d(ATp)/dtime = Qp * (CTbl - CTpf) - Vmax0 * CTpf / (km5alpha + CTpf)
Component ADp
  values: ADp = 0 nanomole
  d(ADp)/dtime = Qp * (CDbl - CDpf) - Vmax0 * CTpf / (km5alpha + CTpf)
Component CT_R
  values: CT_R = 0 nM, kTR_on = 0.14 second order rate constant, kTR_off = 0.069 first order rate constant
  d(CT_R)/dtime = kTR_on * CTpf * CRf - kTR_off * CT_R
Component CD_R
  values: CD_R = 0 nM, kDR_on = 0.053 second order rate constant, kDR_off = 0.018 first order rate constant
  d(CD_R)/dtime = kDR_on * CDpf * CRf - kDR_off * CD_R
Component CDT
  values: CDT = 0 nM, kDT_on = 0.14 second order rate constant, kDT_off = 3.13 first order rate constant
  d(CDT)/dtime = kDT_on * CD_R * CT_R - kDT_off * CDT
Component CDD
  values: CDD = 0 nM, kDD_on = 0.14 second order rate constant, kDD_off = 3.13 first order rate constant
  d(CDD)/dtime = kDD_on * CD_R^2 - kDD_off * CDD
Component CTT
  values: CTT = 0 nM, kTT_on = 0.14 second order rate constant, kTT_off = 3.13 first order rate constant
  d(CTT)/dtime = kTT_on * CT_R^2 - kTT_off * CTT
Component CDD5a
  values: CDD5a = 0 nM, kDNA_onDD5a = 0.14 second order rate constant, kDNA_offDD5a = 0.07 first order rate constant
  d(CDD5a)/dtime = kDNA_onDD5a * CDD * CDNA5af - kDNA_offDD5a * CDD5a
Component CDDcd
  values: CDDcd = 0 nM, kDNA_onDDcd = 0.14 second order rate constant, kDNA_offDDcd = 0.1 first order rate constant
  d(CDDcd)/dtime = kDNA_onDDcd * CDD * CDNAcdf - kDNA_offDDcd * CDDcd
Component CDDsec
  values: CDDsec = 0 nM, kDNA_onDDsec = 0.14 second order rate constant, kDNA_offDDsec = 0.2 first order rate constant
  d(CDDsec)/dtime = kDNA_onDDsec * CDD * CDNAsecf - kDNA_offDDsec * CDDsec
Component CDDcp
  values: CDDcp = 0 nM, kDNA_onDDcp = 0.14 second order rate constant, kDNA_offDDcp = 0.7 first order rate constant
  d(CDDcp)/dtime = kDNA_onDDcp * CDD * CDNAcpf - kDNA_offDDcp * CDDcp
Component CDT5a
  values: CDT5a = 0 nM, kDNA_onDT5a = 0.14 second order rate constant, kDNA_offDT5a = 0.56 first order rate constant
  d(CDT5a)/dtime = kDNA_onDT5a * CDT * CDNA5af - kDNA_offDT5a * CDT5a
Component CDTcd
  values: CDTcd = 0 nM, kDNA_onDTcd = 0.14 second order rate constant, kDNA_offDTcd = 0.8 first order rate constant
  d(CDTcd)/dtime = kDNA_onDTcd * CDT * CDNAcdf - kDNA_offDTcd * CDTcd
Component CDTsec
  values: CDTsec = 0 nM, kDNA_onDTsec = 0.14 second order rate constant, kDNA_offDTsec = 1.6 first order rate constant
  d(CDTsec)/dtime = kDNA_onDTsec * CDT * CDNAsecf - kDNA_offDTsec * CDTsec
Component CDTcp
  values: CDTcp = 0 nM, kDNA_onDTcp = 0.14 second order rate constant, kDNA_offDTcp = 5.6 first order rate constant
  d(CDTcp)/dtime = kDNA_onDTcp * CDT * CDNAcpf - kDNA_offDTcp * CDTcp
Component CTT5a
  values: CTT5a = 0 nM, kDNA_onTT5a = 0.14 second order rate constant, kDNA_offTT5a = 0.84 first order rate constant
  d(CTT5a)/dtime = kDNA_onTT5a * CTT * CDNA5af - kDNA_offTT5a * CTT5a
Component CTTcd
  values: CTTcd = 0 nM, kDNA_onTTcd = 0.14 second order rate constant, kDNA_offTTcd = 1.2 first order rate constant
  d(CTTcd)/dtime = kDNA_onTTcd * CTT * CDNAcdf - kDNA_offTTcd * CTTcd
Component CTTsec
  values: CTTsec = 0 nM, kDNA_onTTsec = 0.14 second order rate constant, kDNA_offTTsec = 2.4 first order rate constant
  d(CTTsec)/dtime = kDNA_onTTsec * CTT * CDNAsecf - kDNA_offTTsec * CTTsec
Component CTTcp
  values: CTTcp = 0 nM, kDNA_onTTcp = 0.14 second order rate constant, kDNA_offTTcp = 8.4 first order rate constant
  d(CTTcp)/dtime = kDNA_onTTcp * CTT * CDNAcpf - kDNA_offTTcp * CTTcp
Component CTpf
  values: NTp = 0.79
  CTpf = (CTp - (CT_R + 2 * CTT + CDT + T)) / (1 + NTp)
  T = CTTsec + CDTsec + CTT5a + CDT5a + CTTcd + CDTcd + CTTcp + CDTcp
Component CDpf
  values: NDp = 1
  CDpf = (CDp - (CD_R + 2 * CDD + CDT + D)) / (1 + NDp)
  D = CDDsec + CDTsec + CDD5a + CDT5a + CDDcd + CDTcd + CDDcp + CDTcp
Component CRf
  CRf = CR - (CT_R + CD_R + 2 * (CTT + CDD + CDT) + 2 * (CDNAcdf + CDNAsecf + CDNAcpf + CDNA5af))
Component CDNAcdf
  CDNAcdf = CDNAcd - (CTTcd + CDDcd + CDTcd)
Component CDNAsecf
  CDNAsecf = CDNAsec - (CTTsec + CDDsec + CDTsec)
Component CDNA5af
  CDNA5af = CDNA5a - (CTT5a + CDD5a + CDT5a)
Component CDNAcpf
  CDNAcpf = CDNAcp - (CTTcp + CDDcp + CDTcp)
Component DNAocp
  DNAocp = (CTTcp + CDDcp + CDTcp) / CDNAcp
Component DNAosec
  DNAosec = (CTTsec + CDDsec + CDTsec) / CDNAsec
Component DNAocd
  DNAocd = (CTTcd + CDDcd + CDTcd) / CDNAcd
Component DNAo5a
  DNAo5a = (CTT5a + CDD5a + CDT5a) / CDNA5a
Component ATb
  values: ATb = 0 nanomole
  d(ATb)/dtime = Qb * (CTblf - CTb / PTb)
Component ADb
  values: ADb = 0 nanomole
  d(ADb)/dtime = Qbt * (CDblf - CDb / PDb)
Component ALH
  values: ALH = 0 nanomole, kLH1 = 0.13 l hr, kLH2 = 0.026 nmol hr, kLH3 = 0.000168 nmol hr, kLH4 = 0.8 first order rate constant, alpha_T = 0.25, alpha_D = 0.75
  A = (-kLH1) * (alpha_T * CTblf + alpha_D * CDblf) + kLH2
  B = kLH3
  d(ALH)/dtime = {A - kLH4 * ALH if A > B; otherwise B - kLH4 * ALH}
Component AR
  values: AR = 0 nanomole, k1R = 68.15 nmol hr, keR = 71.9 l hr
  d(AR)/dtime = k1R - keR * CRf
Component CR
  CR = AR / Vp
Component Qp
  values: kQp = 73.84 first order rate constant
  Qp = kQp * Vpc
  Vpc = VPC1 + VPC2
Component Vmax
  values: k5a = 3.02 nmol hr
  Vmax = k5a * DNAo5a
Component VPC1
  values: VPC1 = 0 litre, kcpl = 1.17e-07 kg hr, kcd1 = 0.014 first order rate constant
  d(VPC1)/dtime = VPC1 / VPC1b * kcpl * DNAocp - kcd1 * (1 - DNAocd) * VPC1
Component VPL1
  values: VPL1 = 0 litre, ksec = 8.44e-06 kg hr, kflo = 0.043 first order rate constant
  d(VPL1)/dtime = VPC1 / VPC1b * ksec * DNAosec - kflo * VPL1
Component Vp
  Vp = VPC1 + VPC2 + VPL1 + VPL2
Component model_parameters
  values: Ql = 1.06 l hr, Qt = 0.061 l hr, Qc = 6.08 l hr, k1T = 87.93 first order rate constant, k1D = 77.2 first order rate constant, km5alpha = 40 nM, ts = 0.56, mu = 1000 l hr, Vmax1 = 3.65 nmol hr, Vmax0 = 2.89 nmol hr, PTif = 1.96, PTst = 1, PTl = 2.75, PDl = 2, PTb = 1, PDb = 0.62, CTbl = 7.6 nM, CDbl = 0.59 nM, CA = 500000 nM, CTl = 9.92 nM, CDl = 0.92 nM, CTst = 307.29 nM, CLH = 0.104 nanomole, CTif = 307.29 nM, CDNAcd = 0.075 nM, CDNAsec = 0.075 nM, CDNAcp = 0.075 nM, CDNA5a = 0.075 nM, CTb = 0.6275 nM, CDb = 0.019884 nM, VPC1b = 0.0001 kg, VPC2 = 5.08e-05 litre, VPL2 = 3.08e-06 litre, CTp = 11.38 nM, CDp = 52.46 nM
  Qb = Qc - (Qp + Qt + Ql)
  Qbt = Qc - (Qp + Ql)
  CTbf = CTb / PTb
  CDbf = CDb / PDb

This is Modelling Androgenic Prostate Regulation (CellML model, repository ModelEngineering/ExplorerSB).

Publication: PMID 16757547

This CellML version of the model has been checked in COR and PCEnv. The units have been checked and are correct and are consistent. The model runs in PCEnv, COR and Opencell but does not recreate the published results. Equation 29 has been fixed with the help of the model author.
Abstract: The testicular-hypothalamic-pituitary axis regulates male reproductive system functions. Understanding these regulatory mechanisms is important for assessing the reproductive effects of environmental and pharmaceutical androgenic and antiandrogenic compounds. A mathematical model for the dynamics of androgenic synthesis, transport, metabolism, and regulation of the adult rodent ventral prostate was developed on the basis of a model by Barton and Anderson (1997). The model describes the systemic and local kinetics of testosterone (T), 5{alpha}-dihydrotestosterone (DHT), and luteinizing hormone (LH), with metabolism of T to DHT by 5{alpha}-reductase in liver and prostate. Also included are feedback loops for the positive regulation of T synthesis by LH and negative regulation of LH by T and DHT. The model simulates maintenance of the prostate as a function of hormone concentrations and androgen receptor (AR)-mediated signal transduction. The regulatory processes involved in prostate size and function include cell proliferation, apoptosis, fluid production, and 5{alpha}-reductase activity. Each process is controlled through the occupancy of a representative gene by androgen-AR dimers. The model simulates prostate dynamics for intact, castrated, and intravenous T-injected rats. After calibration, the model accurately captures the castration-induced regression of the prostate compared with experimental data that show that the prostate regresses to ~17 and 5% of its intact weight at 14 and 30 days postcastration, respectively. The model also accurately predicts serum T and AR levels following castration compared with data. This model provides a framework for quantifying the kinetics and effects of environmental and pharmaceutical endocrine active compounds on the prostate.
The complete original paper reference is cited below:
Mathematical model for the androgenic regulation of the prostate in intact and castrated adult male rats, Laura K. Potter, Michael G. Zager, and Hugh A. Barton, 2006, American Journal of Physiology: Endocrinology and Metabolism, volume 291, E952-E964. PubMed ID: 16757547